tetradecasphinganine + NADP(+) = 3-oxotetradecasphinganine + NADPH + H(+)
Rhea reaction RHEA:35687

Left side:
- tetradecasphinganine [tetradecasphinganine(1+)]: CHEBI:71010; formula C14H32NO2, charge 1; SMILES CCCCCCCCCCC[C@@H](O)[C@@H]([NH3+])CO
- NADP(+) [NADP(3−)]: CHEBI:58349; formula C21H25N7O17P3, charge -3; SMILES NC(=O)c1ccc[n+]([C@@H]2O[C@H](COP(=O)([O-])OP(=O)([O-])OC[C@H]3O[C@@H](n4cnc5c(N)ncnc54)[C@H](OP(=O)([O-])[O-])[C@@H]3O)[C@@H](O)[C@H]2O)c1
Right side:
- 3-oxotetradecasphinganine [3-dehydrotetradecasphinganine(1+)]: CHEBI:71008; formula C14H30NO2, charge 1; SMILES CCCCCCCCCCCC(=O)[C@@H]([NH3+])CO
- NADPH [NADPH(4−)]: CHEBI:57783; formula C21H26N7O17P3, charge -4; SMILES NC(=O)C1=CN([C@@H]2O[C@H](COP(=O)([O-])OP(=O)([O-])OC[C@H]3O[C@@H](n4cnc5c(N)ncnc54)[C@H](OP(=O)([O-])[O-])[C@@H]3O)[C@@H](O)[C@H]2O)C=CC1
- H(+) [hydron]: CHEBI:15378; formula H, charge 1; SMILES [H+]
Reaction SMILES (left to right): CCCCCCCCCCC[C@@H](O)[C@@H]([NH3+])CO.NC(=O)C1=CC=C[N+]([C@@H]2O[C@H](COP(=O)([O-])OP(=O)([O-])OC[C@H]3O[C@@H](N4C=NC5=C4N=CN=C5N)[C@H](OP(=O)([O-])[O-])[C@@H]3O)[C@@H](O)[C@H]2O)=C1>>CCCCCCCCCCCC(=O)[C@@H]([NH3+])CO.NC(=O)C1=CN([C@@H]2O[C@H](COP(=O)([O-])OP(=O)([O-])OC[C@H]3O[C@@H](N4C=NC5=C4N=CN=C5N)[C@H](OP(=O)([O-])[O-])[C@@H]3O)[C@@H](O)[C@H]2O)C=CC1.[H+]
Status: approved, chemically balanced.

Literature: PMID:19648650
